1,4-dihydroxy-2-naphthoate biosynthesis in Yersinia pseudotuberculosis serotype I (strain IP32953)

Class: Quinol/quinone metabolism

Sub-pathway: 1,4-dihydroxy-2-naphthoate from chorismate
Step 2 of 7: 2-succinyl-5-enolpyruvyl-6-hydroxy-3-cyclohexene-1-carboxylate synthase, gene menD (YPTB2560), UniProt Q669C7, EC 2.2.1.9
  isochorismate + 2-oxoglutarate + H(+) = 5-enolpyruvoyl-6-hydroxy-2-succinyl-cyclohex-3-ene-1-carboxylate + CO2 [RHEA:25593]
  Cofactors: Mg(2+), Mn(2+), thiamine diphosphate
  Function: Catalyzes the thiamine diphosphate-dependent decarboxylation of 2-oxoglutarate and the subsequent addition of the resulting succinic semialdehyde-thiamine pyrophosphate anion to isochorismate to yield 2-succinyl-5-enolpyruvyl-6-hydroxy-3-cyclohexene-1-carboxylate (SEPHCHC).
  Evidence for the pathway: by sequence model
Step 3 of 7: 2-succinyl-6-hydroxy-2,4-cyclohexadiene-1-carboxylate synthase, gene menH (YPTB2559), UniProt Q669C8, EC 4.2.99.20
  5-enolpyruvoyl-6-hydroxy-2-succinyl-cyclohex-3-ene-1-carboxylate = (1R,6R)-6-hydroxy-2-succinyl-cyclohexa-2,4-diene-1-carboxylate + pyruvate [RHEA:25597]
  Function: Catalyzes a proton abstraction reaction that results in 2,5-elimination of pyruvate from 2-succinyl-5-enolpyruvyl-6-hydroxy-3-cyclohexene-1-carboxylate (SEPHCHC) and the formation of 2-succinyl-6-hydroxy-2,4-cyclohexadiene-1-carboxylate (SHCHC).
  Evidence for the pathway: by sequence model
Step 4 of 7: o-succinylbenzoate synthase, gene menC (YPTB2557), UniProt Q669D0, EC 4.2.1.113
  (1R,6R)-6-hydroxy-2-succinyl-cyclohexa-2,4-diene-1-carboxylate = 2-succinylbenzoate + H2O [RHEA:10196]
  Cofactors: a divalent metal cation
  Function: Converts 2-succinyl-6-hydroxy-2,4-cyclohexadiene-1-carboxylate (SHCHC) to 2-succinylbenzoate (OSB).
  Evidence for the pathway: by sequence model
